6-aminochrysene-1,2-dihydrodiol
Rattus norvegicus, Comparative Toxicogenomics Database, MeSH C057269

Interactions in context:
- GSTT1 protein affects the metabolism of and results in decreased activity of 6-aminochrysene-1,2-dihydrodiol metabolite (PMID 8951341)
